Automatic matches of the figure's words to Homo sapiens gene names (unchecked): SMURF2, SMURF1, WWP1, HGS, USP15, ITCH, DAB2, BAMBI, SMAD7, PPIE, XIAP, CDH5, TRAF6, SMAD4, PDK1, STRAP, CD44, MIR367, MIR372, ROCK2, SKI

Caption: The TGF-β signaling pathway is outlined in thick gray lines, whereas the endosomal recycling pathway and lipid rafts-caveolae degradation pathway are indicated by green and blue lines, respectively. Binding of ligand stabilizes the heteromeric complex of TβRII and TβRI receptors, resulting in activation of TβRI through phosphorylation of its GS domain by TβRII. R-Smads are then activated by TβRI with SARA as scaffold, and form trimeric complexes with Smad4 that translocate into the nucleus, where they direct transcription responses of target genes. Activated receptor complexes are also internalized through lipid rafts and caveolae, where they are poly-ubiquitylated by E3 ubiquitin ligases recruited by Smad7 and destined for degradation. Various regulators of functional TGF-β receptor complexes are schematically shown. Inhibitory mechanisms are listed in a red box with blunt-headed lines, whereas those that enhance the complexes formation are listed in a green box with arrows.
Paper: Post-translational regulation of TGF-β receptor and Smad signaling. Pinglong Xu, et al. FEBS Lett. ;586(14):1871-1884. PMC4240271, F1
Pathway figure: Post-translational regulation of TGFB receptor and Smad signaling
